VAMP8: innate immunity interactions
Curated in InnateDB. Organism: Homo sapiens.

CFTR interacts with VAMP8 (physical association). affinity chromatography technology, epithelial cell, ovary cell line, PMID 18570918
Complex of 5 interactors (physical association). anti bait coimmunoprecipitation, blood platelet, PMID 25244094